One subsystem of Curated model of A. baumannii AB0057 (BioModels MODEL2406250011), a genome-scale metabolic model of Acinetobacter baumannii AB0057: 191 reactions and 124 genes (part 2 of 2).

97. h2s transport (diffusion)
   Hydrogen sulfide [extracellular] ⇌ Hydrogen sulfide [cytoplasm]

98. Hexadecanoate transport via proton symport
   proton [extracellular] + Hexadecanoate (n-C16:0) [extracellular] → proton [cytoplasm] + Hexadecanoate (n-C16:0) [cytoplasm]
   Genes: g.1744.peg.3145
   MetaNetX MNXR100583

99. Heme transport via ABC system, EC 3.6.3.41
   ATP [cytoplasm] + Water [cytoplasm] + Protoheme [extracellular] → ADP [cytoplasm] + proton [cytoplasm] + Protoheme [cytoplasm] + hydrogenphosphate [cytoplasm]
   Rhea 19261, 19262; MetaNetX MNXR100597

100. Hexanesulfonate transport via ABC system
   ATP [cytoplasm] + Water [cytoplasm] + hexanesulfonate [extracellular] → ADP [cytoplasm] + proton [cytoplasm] + hexanesulfonate [cytoplasm] + hydrogenphosphate [cytoplasm]
   Genes: g.1744.peg.408 and (g.1744.peg.1699 or g.1744.peg.1248) and (g.1744.peg.3229 or g.1744.peg.3515)
   MetaNetX MNXR100620

101. Mercury (Hg+2) ABC transporter
   ATP [cytoplasm] + Water [cytoplasm] + Hg2+ [cytoplasm] → ADP [cytoplasm] + proton [cytoplasm] + Hg2+ [extracellular] + hydrogenphosphate [cytoplasm]
   Genes: g.1744.peg.3470 or g.1744.peg.241

102. Histamine transport out via proton symport
   proton [cytoplasm] + histamium [cytoplasm] → proton [extracellular] + histamium [extracellular]

103. L-histidine transport via ABC system, EC 3.6.3.21
   ATP [cytoplasm] + Water [cytoplasm] + L-histidine [extracellular] → ADP [cytoplasm] + proton [cytoplasm] + L-histidine [cytoplasm] + hydrogenphosphate [cytoplasm]
   Genes: g.1744.peg.1348 or g.1744.peg.1264 or g.1744.peg.1462 or g.1744.peg.1744 or g.1744.peg.1090
   Rhea 29891, 29892; MetaNetX MNXR100644

104. L histidine reversible transport via proton symport
   proton [extracellular] + L-histidine [extracellular] ⇌ proton [cytoplasm] + L-histidine [cytoplasm]
   Rhea 37047, 37048; MetaNetX MNXR100645

105. Ydroxyphenylacetate transport in via proton symporter
   4-hydroxyphenylacetate [extracellular] + proton [extracellular] ⇌ 4-hydroxyphenylacetate [cytoplasm] + proton [cytoplasm]
   MetaNetX MNXR95020

106. Hypoxanthine transport irreversible
   Hypoxanthine [extracellular] → Hypoxanthine [cytoplasm]
   Genes: g.1744.peg.858

107. L isoleucine reversible transport via proton symport
   proton [extracellular] + L-isoleucine [extracellular] ⇌ proton [cytoplasm] + L-isoleucine [cytoplasm]
   Genes: g.1744.peg.1563
   MetaNetX MNXR100822

108. IND3ACt2r
   proton [extracellular] + indole-3-acetate [extracellular] ⇌ proton [cytoplasm] + indole-3-acetate [cytoplasm]
   MetaNetX MNXR100832

109. Inosine transport (diffusion)
   Inosine [extracellular] ⇌ Inosine [cytoplasm]
   MetaNetX MNXR100849

110. isethionate transport via ABC system
   ATP [cytoplasm] + Water [cytoplasm] + Isethionic acid [extracellular] → ADP [cytoplasm] + proton [cytoplasm] + Isethionic acid [cytoplasm] + hydrogenphosphate [cytoplasm]
   Genes: (g.1744.peg.3515 or g.1744.peg.3229) and (g.1744.peg.1248 or g.1744.peg.1699) and g.1744.peg.408

111. Cysteate transport via ABC system
   L-cysteate(1-) [extracellular] + ATP [cytoplasm] + Water [cytoplasm] → L-cysteate(1-) [cytoplasm] + ADP [cytoplasm] + proton [cytoplasm] + hydrogenphosphate [cytoplasm]
   Genes: (g.1744.peg.3515 or g.1744.peg.3229) and g.1744.peg.408 and (g.1744.peg.1248 or g.1744.peg.1699)
   MetaNetX MNXR101033

112. L leucine reversible transport via proton symport
   proton [extracellular] + L-leucine [extracellular] ⇌ proton [cytoplasm] + L-leucine [cytoplasm]
   Genes: g.1744.peg.1563
   MetaNetX MNXR101055

113. L-kynurenine transport in via proton symport reversible
   L-kynurenine [extracellular] + proton [extracellular] ⇌ L-kynurenine [cytoplasm] + proton [cytoplasm]

114. L lactate reversible transport via proton symport
   proton [extracellular] + (S)-lactate [extracellular] ⇌ proton [cytoplasm] + (S)-lactate [cytoplasm]
   Genes: g.1744.peg.850
   Rhea 29415, 29416; MetaNetX MNXR101277

115. Transport of malonate [extraorganism-cytosol](secondary symport)
   Malonate [extracellular] + Sodium [extracellular] ⇌ Malonate [cytoplasm] + Sodium [cytoplasm]
   Genes: g.1744.peg.634 and g.1744.peg.906

116. Maltose transport via PEP:Pyr PTS
   Maltose [extracellular] + Phosphoenolpyruvate [cytoplasm] → Maltose 6-phosphate [cytoplasm] + pyruvate [cytoplasm]
   Genes: unknown genes and g.1744.peg.1488 and unknown gene
   MetaNetX MNXR101363

117. L malate reversible transport via proton symport
   proton [extracellular] + (S)-malate(2-) [extracellular] ⇌ proton [cytoplasm] + (S)-malate(2-) [cytoplasm]
   Genes: g.1744.peg.3583 or g.1744.peg.1976
   MetaNetX MNXR101372

118. D-mannose transport via PEP:Pyr PTS
   D-Mannose [extracellular] + Phosphoenolpyruvate [cytoplasm] → D-Mannose 6-phosphate [cytoplasm] + pyruvate [cytoplasm]
   Genes: unknown gene and g.1744.peg.1488 and unknown genes
   MetaNetX MNXR101401

119. L-methionyl-L-alanine transport via ABC system
   ATP [cytoplasm] + Water [cytoplasm] + L-methionyl-L-alanine [extracellular] → ADP [cytoplasm] + proton [cytoplasm] + L-methionyl-L-alanine [cytoplasm] + hydrogenphosphate [cytoplasm]
   Genes: g.1744.peg.474 or g.1744.peg.655 or g.1744.peg.857 or g.1744.peg.922

120. D-methionine transport via ABC system
   ATP [cytoplasm] + Water [cytoplasm] + D-Methionine [extracellular] → ADP [cytoplasm] + proton [cytoplasm] + D-Methionine [cytoplasm] + hydrogenphosphate [cytoplasm]
   Genes: unknown gene and (g.1744.peg.1797 or g.1744.peg.247) and (g.1744.peg.35 or g.1744.peg.1855 or g.1744.peg.579 or g.1744.peg.704)
   Rhea 29767, 29768; MetaNetX MNXR101472

121. L-Methionine S-oxide transport via ABC system
   ATP [cytoplasm] + Water [cytoplasm] + L-Methionine Sulfoxide [extracellular] → ADP [cytoplasm] + proton [cytoplasm] + L-Methionine Sulfoxide [cytoplasm] + hydrogenphosphate [cytoplasm]
   Genes: unknown gene and (g.1744.peg.247 or g.1744.peg.1797) and (g.1744.peg.1855 or g.1744.peg.35 or g.1744.peg.704 or g.1744.peg.579)

122. L-methionine-S-oxide reductase, reversible, EC 1.8.4.13, 1.8.4.14
   L-Methionine Sulfoxide + Reduced thioredoxin ⇌ Water + L-methionine + Oxidized thioredoxin  (cytoplasm)
   Genes: g.1744.peg.3028

123. L methionine reversible transport via proton symport
   proton [extracellular] + L-methionine [extracellular] ⇌ proton [cytoplasm] + L-methionine [cytoplasm]
   MetaNetX MNXR101490

124. L-Methionine R-oxide transport via ABC system
   ATP [cytoplasm] + Water [cytoplasm] + L-methionine-R-sulfoxide [extracellular] → ADP [cytoplasm] + proton [cytoplasm] + L-methionine-R-sulfoxide [cytoplasm] + hydrogenphosphate [cytoplasm]
   Genes: unknown gene and (g.1744.peg.1855 or g.1744.peg.35 or g.1744.peg.579 or g.1744.peg.704) and (g.1744.peg.1797 or g.1744.peg.247)

125. L-methionine transport via ABC system
   ATP [cytoplasm] + Water [cytoplasm] + L-methionine [extracellular] → ADP [cytoplasm] + proton [cytoplasm] + L-methionine [cytoplasm] + hydrogenphosphate [cytoplasm]
   Genes: unknown gene and (g.1744.peg.1855 or g.1744.peg.35 or g.1744.peg.704 or g.1744.peg.579) and (g.1744.peg.247 or g.1744.peg.1797)
   Rhea 29779, 29780; MetaNetX MNXR101489

126. Menaquinone Secretion/ Uptake (Menaquinone 8)
   Menaquinone 8 [cytoplasm] ⇌ Menaquinone 8 [extracellular]

127. Mannitol transport via PEP:Pyr PTS
   D-Mannitol [extracellular] + Phosphoenolpyruvate [cytoplasm] → D-Mannitol 1-phosphate [cytoplasm] + pyruvate [cytoplasm]
   Genes: unknown genes and g.1744.peg.1488 and unknown genes
   MetaNetX MNXR101677

128. Manganese transport in via proton symport
   proton [extracellular] + Mn2+ [extracellular] → proton [cytoplasm] + Mn2+ [cytoplasm]
   Genes: unknown gene
   Rhea 29007, 29008; MetaNetX MNXR101681

129. MOPS transport via ABC system
   ATP [cytoplasm] + Water [cytoplasm] + 3-(n-Morpholino)Propanesulfonic Acid [extracellular] → ADP [cytoplasm] + proton [cytoplasm] + 3-(n-Morpholino)Propanesulfonic Acid [cytoplasm] + hydrogenphosphate [cytoplasm]
   Genes: g.1744.peg.408 and (g.1744.peg.1248 or g.1744.peg.1699) and (g.1744.peg.3515 or g.1744.peg.3229)
   MetaNetX MNXR101703

130. Methanesulfonate transport via ABC system
   ATP [cytoplasm] + Water [cytoplasm] + methanesulfonate [extracellular] → ADP [cytoplasm] + proton [cytoplasm] + methanesulfonate [cytoplasm] + hydrogenphosphate [cytoplasm]
   Genes: (g.1744.peg.3229 or g.1744.peg.3515) and (g.1744.peg.1699 or g.1744.peg.1248) and g.1744.peg.408
   MetaNetX MNXR101741

131. Nicotinic acid transport by proton symport reversible
   proton [cytoplasm] + Nicotinate [cytoplasm] ⇌ proton [extracellular] + Nicotinate [extracellular]

132. Nicotinamide transport via ABC system
   ATP [cytoplasm] + Water [cytoplasm] + Nicotinamide [extracellular] → ADP [cytoplasm] + proton [cytoplasm] + Nicotinamide [cytoplasm] + hydrogenphosphate [cytoplasm]

133. Transport of Ammonium ion, EC 3.2.1.18
   Ammonium [extracellular] ⇌ Ammonium [cytoplasm]
   Genes: g.1744.peg.2167 or g.1744.peg.2973

134. nitrate transport via ABC system
   ATP [cytoplasm] + Water [cytoplasm] + Nitrate [extracellular] → ADP [cytoplasm] + proton [cytoplasm] + Nitrate [cytoplasm] + hydrogenphosphate [cytoplasm]
   Genes: 480119.5.peg.2277

135. Nitrate transport in via proton symport
   proton [extracellular] + Nitrate [extracellular] → proton [cytoplasm] + Nitrate [cytoplasm]
   Genes: g.1744.peg.1435 or g.1744.peg.550 or g.1744.peg.1186 or g.1744.peg.1165 or g.1744.peg.1680
   MetaNetX MNXR101993

136. O2 transport  diffusion
   O2 [extracellular] ⇌ O2 [cytoplasm]
   Genes: unknown gene
   MetaNetX MNXR102090

137. Octadecanoate transport via proton symport
   proton [extracellular] + octadecanoate (n-C18:0) [extracellular] → proton [cytoplasm] + octadecanoate (n-C18:0) [cytoplasm]
   Genes: g.1744.peg.3145
   MetaNetX MNXR102142

138. Fatty Acid Transport via Diffusion
   octadecenoate (n-C18:1) [extracellular] ⇌ octadecenoate (n-C18:1) [cytoplasm]

139. PACt2r
   proton [extracellular] + phenylacetate [extracellular] ⇌ proton [cytoplasm] + phenylacetate [cytoplasm]
   MetaNetX MNXR102321

140. Lead (Pb+2) ABC transporter
   ATP [cytoplasm] + Water [cytoplasm] + Lead [cytoplasm] → ADP [cytoplasm] + proton [cytoplasm] + Lead [extracellular] + hydrogenphosphate [cytoplasm]
   Genes: g.1744.peg.3470 or g.1744.peg.241

141. L phenylalanine reversible transport via proton symport
   proton [extracellular] + L-phenylalanine [extracellular] ⇌ proton [cytoplasm] + L-phenylalanine [cytoplasm]
   Genes: (g.1744.peg.2986 or g.1744.peg.739 or g.1744.peg.3703 or g.1744.peg.1312) and g.1744.peg.1142
   Rhea 28923, 28924; MetaNetX MNXR102635

142. Phenylpyruvate transport in via proton symport reversible
   proton [extracellular] + keto-phenylpyruvate [extracellular] ⇌ proton [cytoplasm] + keto-phenylpyruvate [cytoplasm]

143. Phosphate transport via ABC system, EC 3.6.3.27
   ATP [cytoplasm] + Water [cytoplasm] + hydrogenphosphate [extracellular] → ADP [cytoplasm] + proton [cytoplasm] + 2 hydrogenphosphate [cytoplasm]
   Genes: g.1744.peg.1643 and g.1744.peg.1044 and g.1744.peg.1081 and g.1744.peg.1770
   Rhea 24440, 24441; MetaNetX MNXR102870

144. Transport of Orthophosphate, EC 3.2.1.18
   proton [extracellular] + hydrogenphosphate [extracellular] ⇌ proton [cytoplasm] + hydrogenphosphate [cytoplasm]
   Genes: g.1744.peg.116

145. PIt7ir
   3 Sodium [extracellular] + hydrogenphosphate [extracellular] → 3 Sodium [cytoplasm] + hydrogenphosphate [cytoplasm]
   Genes: g.1744.peg.3462

146. Diphosphate export via proton symport
   proton [cytoplasm] + Diphosphate [cytoplasm] → proton [extracellular] + Diphosphate [extracellular]
   Genes: g.1744.peg.116

147. Transport of Proline via Pat4
   L-proline [extracellular] ⇌ L-proline [cytoplasm]
   Genes: g.1744.peg.1914 or g.1744.peg.483

148. L-proline transport via ABC system
   ATP [cytoplasm] + Water [cytoplasm] + L-proline [extracellular] → ADP [cytoplasm] + proton [cytoplasm] + hydrogenphosphate [cytoplasm] + L-proline [cytoplasm]
   Genes: g.1744.peg.3319
   Rhea 29815, 29816; MetaNetX MNXR103210

149. L proline transport in via proton symport
   proton [extracellular] + L-proline [extracellular] → proton [cytoplasm] + L-proline [cytoplasm]
   Genes: g.1744.peg.1914 or g.1744.peg.483

150. Na+/Proline-L symporter
   Sodium [extracellular] + L-proline [extracellular] → Sodium [cytoplasm] + L-proline [cytoplasm]
   Genes: g.1744.peg.652
   Rhea 28967, 28968; MetaNetX MNXR103197

151. Pyridoxamine transport via ECF transporter
   ATP [cytoplasm] + Water [cytoplasm] + Pyridoxamine [extracellular] → ADP [cytoplasm] + proton [cytoplasm] + hydrogenphosphate [cytoplasm] + Pyridoxamine [cytoplasm]

152. Pyridoxine transport via ECF transporter
   ATP [cytoplasm] + Water [cytoplasm] + Pyridoxine [extracellular] → ADP [cytoplasm] + proton [cytoplasm] + hydrogenphosphate [cytoplasm] + Pyridoxine [cytoplasm]

153. Pyridoxal transport via ECF transporter
   ATP [cytoplasm] + Water [cytoplasm] + Pyridoxal [extracellular] → ADP [cytoplasm] + proton [cytoplasm] + hydrogenphosphate [cytoplasm] + Pyridoxal [cytoplasm]

154. Ubiquinone-8 uptake via ABC transporter
   ATP [cytoplasm] + Water [cytoplasm] + Ubiquinone-8 [extracellular] → ADP [cytoplasm] + proton [cytoplasm] + hydrogenphosphate [cytoplasm] + Ubiquinone-8 [cytoplasm]

155. Salicin transport via PEP:Pyr PTS
   Phosphoenolpyruvate [cytoplasm] + Salicin [extracellular] → pyruvate [cytoplasm] + Salicin 6-phosphate [cytoplasm]
   Genes: unknown genes and g.1744.peg.1488
   MetaNetX MNXR104266

156. D-sorbitol transport via PEP:Pyr PTS
   Phosphoenolpyruvate [cytoplasm] + D-glucitol [extracellular] → pyruvate [cytoplasm] + D-Sorbitol 6-phosphate [cytoplasm]
   Genes: unknown gene and g.1744.peg.1488 and unknown genes
   MetaNetX MNXR104290

157. L serine reversible transport via proton symport
   proton [extracellular] + L-serine [extracellular] ⇌ proton [cytoplasm] + L-serine [cytoplasm]
   Genes: g.1744.peg.429 or g.1744.peg.105 or g.1744.peg.2626 or g.1744.peg.294
   Rhea 28887, 28888; MetaNetX MNXR104352

158. Siroheme transport via ABC system
   ATP [cytoplasm] + Water [cytoplasm] + Siroheme [extracellular] → ADP [cytoplasm] + proton [cytoplasm] + hydrogenphosphate [cytoplasm] + Siroheme [cytoplasm]

159. Sulfate transport in via proton symport
   proton [extracellular] + sulfate [extracellular] ⇌ proton [cytoplasm] + sulfate [cytoplasm]
   Genes: g.1744.peg.2737 or g.1744.peg.1198 or g.1744.peg.3060
   Rhea 28574, 28575; MetaNetX MNXR104466

160. Spermidine transport via ABC system, EC 3.6.3.31
   ATP [cytoplasm] + Water [cytoplasm] + Spermidine [extracellular] → ADP [cytoplasm] + proton [cytoplasm] + hydrogenphosphate [cytoplasm] + Spermidine [cytoplasm]
   Genes: unknown gene
   Rhea 29999, 30000; MetaNetX MNXR104494

161. Dopamine transport out via proton symport
   proton [cytoplasm] + serotonin(1+) [cytoplasm] → proton [extracellular] + serotonin(1+) [extracellular]

162. Succinate transport via proton symport
   proton [extracellular] + Succinate [extracellular] ⇌ proton [cytoplasm] + Succinate [cytoplasm]
   MetaNetX MNXR104622

163. Sucrose transport via PEP:Pyr PTS, EC 2.7.1.69
   Phosphoenolpyruvate [cytoplasm] + Sucrose [extracellular] → pyruvate [cytoplasm] + Sucrose 6-phosphate [cytoplasm]
   Genes: unknown genes and g.1744.peg.1488 and unknown gene
   MetaNetX MNXR104643

164. sulfoacetate transport via ABC system
   ATP [cytoplasm] + Water [cytoplasm] + sulfoacetate [extracellular] → ADP [cytoplasm] + proton [cytoplasm] + hydrogenphosphate [cytoplasm] + sulfoacetate [cytoplasm]
   Genes: g.1744.peg.408 and (g.1744.peg.1248 or g.1744.peg.1699) and (g.1744.peg.3515 or g.1744.peg.3229)

165. Sulfate transport via ABC system, EC 3.6.3.25
   ATP [cytoplasm] + Water [cytoplasm] + sulfate [extracellular] → ADP [cytoplasm] + proton [cytoplasm] + hydrogenphosphate [cytoplasm] + sulfate [cytoplasm]
   Genes: g.1744.peg.2187 and g.1744.peg.2823 and g.1744.peg.2870 and g.1744.peg.2156
   Rhea 10192, 10193; MetaNetX MNXR104655

166. Taurine transport via ABC system, EC 3.6.3.36
   ATP [cytoplasm] + Water [cytoplasm] + Taurine [extracellular] → ADP [cytoplasm] + proton [cytoplasm] + hydrogenphosphate [cytoplasm] + Taurine [cytoplasm]
   Genes: (g.1744.peg.408 and (g.1744.peg.1699 or g.1744.peg.1248) and (g.1744.peg.3229 or g.1744.peg.3515)) or g.1744.peg.1510 or g.1744.peg.374 or g.1744.peg.477 or g.1744.peg.480
   Rhea 14613, 14614; MetaNetX MNXR104732

167. Thymidine Transport in via Proton Symport Reversible
   proton [extracellular] + Thymidine [extracellular] ⇌ proton [cytoplasm] + Thymidine [cytoplasm]

168. Thiamine transport in via proton  antiport
   proton [cytoplasm] + Thiamin [extracellular] ⇌ proton [extracellular] + Thiamin [cytoplasm]
   Genes: g.1744.peg.458 or g.1744.peg.783
   MetaNetX MNXR138864

169. L threonine reversible transport via proton symport
   proton [extracellular] + L-threonine [extracellular] ⇌ proton [cytoplasm] + L-threonine [cytoplasm]
   Rhea 28883, 28884; MetaNetX MNXR104850

170. Trehalose transport via PEP:Pyr PTS, EC 2.7.1.69
   Phosphoenolpyruvate [cytoplasm] + Trehalose [extracellular] → pyruvate [cytoplasm] + alpha,alpha-Trehalose 6-phosphate [cytoplasm]
   Genes: unknown genes and g.1744.peg.1488 and unknown gene
   MetaNetX MNXR104931

171. L tryptophan reversible transport via proton symport
   proton [extracellular] + L-tryptophan [extracellular] ⇌ proton [cytoplasm] + L-tryptophan [cytoplasm]
   Genes: g.1744.peg.3703 or g.1744.peg.2986 or g.1744.peg.739 or g.1744.peg.1312
   Rhea 28879, 28880; MetaNetX MNXR104950

172. Tryptamine transport out via proton symport
   proton [cytoplasm] + tryptaminium [cytoplasm] → proton [extracellular] + tryptaminium [extracellular]

173. Thiosulfate transport via ABC system, EC 3.6.3.25
   ATP [cytoplasm] + Water [cytoplasm] + thiosulfate(2-) [extracellular] → ADP [cytoplasm] + proton [cytoplasm] + hydrogenphosphate [cytoplasm] + thiosulfate(2-) [cytoplasm]
   Genes: g.1744.peg.2823 or g.1744.peg.2870
   Rhea 29871, 29872; MetaNetX MNXR104964

174. Tetradecanoate transport via proton symport
   proton [extracellular] + tetradecanoate (n-C14:0) [extracellular] → proton [cytoplasm] + tetradecanoate (n-C14:0) [cytoplasm]
   Genes: g.1744.peg.3145
   MetaNetX MNXR104971

175. Tyramine transport in via proton symport reversible
   proton [extracellular] + tyraminium [extracellular] ⇌ proton [cytoplasm] + tyraminium [cytoplasm]

176. L tyrosine reversible transport via proton symport
   proton [extracellular] + L-tyrosine [extracellular] ⇌ proton [cytoplasm] + L-tyrosine [cytoplasm]
   Genes: g.1744.peg.2986 or g.1744.peg.739 or g.1744.peg.3703 or g.1744.peg.1312
   Rhea 28875, 28876; MetaNetX MNXR105003

177. Uracil transport in via proton symport
   proton [extracellular] + uracil [extracellular] → proton [cytoplasm] + uracil [cytoplasm]
   Genes: g.1744.peg.458 or g.1744.peg.783 or g.1744.peg.3244
   Rhea 29239, 29240; MetaNetX MNXR105148

178. Uridine Transport in via Proton Symport Reversible
   proton [extracellular] + Uridine [extracellular] ⇌ proton [cytoplasm] + Uridine [cytoplasm]

179. L valine reversible transport via proton symport
   proton [extracellular] + L-valine [extracellular] ⇌ proton [cytoplasm] + L-valine [cytoplasm]
   Genes: g.1744.peg.1563
   MetaNetX MNXR105188

180. Xanthine transport in via proton symport
   proton [extracellular] + Xanthine [extracellular] → proton [cytoplasm] + Xanthine [cytoplasm]
   Genes: g.1744.peg.2286 or g.1744.peg.2199
   Rhea 29663, 29664; MetaNetX MNXR105227

181. Major Facilitator(MFS) TCDB:2.A.1.14.6
   Chloride [extracellular] ⇌ Chloride [cytoplasm]
   Genes: g.1744.peg.378

182. Copper transport via ABC system, EC 3.6.3.4
   ATP [cytoplasm] + Cu2+ [extracellular] + Water [cytoplasm] → ADP [cytoplasm] + Cu2+ [cytoplasm] + proton [cytoplasm] + hydrogenphosphate [cytoplasm]
   Genes: g.1744.peg.3470 or g.1744.peg.241
   Rhea 10376, 10377; MetaNetX MNXR96952

183. Copper export via ATPase, EC 3.6.3.-, 3.6.3.4
   ATP [cytoplasm] + Cu2+ [cytoplasm] + Water [cytoplasm] → ADP [cytoplasm] + Cu2+ [extracellular] + proton [cytoplasm] + hydrogenphosphate [cytoplasm]
   Genes: g.1744.peg.3470 or g.1744.peg.241
   Rhea 10376, 10377; MetaNetX MNXR96950

184. L lysine reversible transport via proton symport
   proton [extracellular] + L-lysinium(1+) [extracellular] ⇌ proton [cytoplasm] + L-lysinium(1+) [cytoplasm]
   Genes: g.1744.peg.2641
   Rhea 28911, 28912; MetaNetX MNXR101266

185. L-lysine transport out via proton antiport (cytoplasm to extracellular)
   proton [extracellular] + L-lysinium(1+) [cytoplasm] → proton [cytoplasm] + L-lysinium(1+) [extracellular]
   Genes: g.1744.peg.2476 or g.1744.peg.271 or g.1744.peg.994

186. Magnesium transport via ABC system, EC 3.6.3.2
   ATP [cytoplasm] + Water [cytoplasm] + magnesium [extracellular] → ADP [cytoplasm] + proton [cytoplasm] + magnesium [cytoplasm] + hydrogenphosphate [cytoplasm]
   Genes: unknown gene
   Rhea 10260, 10261; MetaNetX MNXR101505

187. Magnesium transport in/out via permease (no H+)
   magnesium [cytoplasm] ⇌ magnesium [extracellular]
   Genes: g.1744.peg.2719 or g.1744.peg.3768
   Rhea 29827, 29828; MetaNetX MNXR101507

188. Nitrite transport in via proton symport, reversible
   proton [extracellular] + Nitrite [extracellular] ⇌ proton [cytoplasm] + Nitrite [cytoplasm]
   Genes: g.1744.peg.550 or g.1744.peg.1165 or g.1744.peg.1186 or g.1744.peg.1680 or g.1744.peg.1435
   MetaNetX MNXR101984

189. Nitrate transport in via nitrite antiport
   Nitrite [cytoplasm] + Nitrate [extracellular] → Nitrite [extracellular] + Nitrate [cytoplasm]
   Rhea 28743, 28744; MetaNetX MNXR101995

190. propionate transport in via proton symport irreversible
   proton [extracellular] + propionate [extracellular] → proton [cytoplasm] + propionate [cytoplasm]

191. Propionate transport via proton symport reversible
   proton [cytoplasm] + propionate [cytoplasm] ⇌ proton [extracellular] + propionate [extracellular]

Subsystem: Transport, extracellular